Caption: Anticancer effects of tocotrienol compared with gemcitabine. p65—protein 65; NF‐kB—nuclear factor kappa beta pathway; ER—endoplasmic reticulum; NSCLC—nonsmall cell lung cancer; DNA—deoxyribonucleic acid. Straight arrows indicate stimulation, dotted arrows indicate inhibition
Paper: Revisiting the therapeutic potential of tocotrienol. Ranmali Ranasinghe, et al. Biofactors. 2022 Jul-Aug;48(4):813-856. PMC9544065, F7
Pathway figure: Revisiting the therapeutic potential of tocotrienol
